Pathway figure: Regulation of autophagy by ROS
Paper: Molecular Interactions Between Reactive Oxygen Species and Autophagy in Kidney Disease. Gur P. Kaushal, et al. Int J Mol Sci. 2019 Aug;20(15):3791. PMC6696055, F2
Candidate Homo sapiens genes, from OCR of the figure and alias matching: ATM, ULK1, ATG5, ATG13, ATG14, PTEN

Caption: Regulation of autophagy by ROS. (Top left) Under conditions of oxidative stress, ROS oxidize cysteines located in the α and β subunits of AMPK, by activating AMPK and its downstream signaling. Members of the Bcl-2 family suppress autophagy by binding beclin-1 and preventing beclin-1 from forming the PI3 kinase/Vps34 complex of the autophagy pathway. ROS-mediated oxidation of Ask1 results in dissociation of the Bcl-2–beclin-1 interaction, making free beclin-1 available for the formation of PI3 kinase/Vps34 complex and subsequent autophagy activation. (Top right) H2O2 oxidizes the cysteine 81 residue of Atg4, which inactivates the protease to facilitate Atg8 in the formation of autophagosome. (Bottom) Oxidative stress also oxidizes mTORC1 and PTEN, which inhibits their activity and promotes autophagy. Suppression of mTORC1 and induction of AMPK promote ULK1 complex (ULK1, Atg13, FIP200, and Atg101) activation at the pre-autophagosomal assembly site (a certain domain of the ER) and initiates the autophagy process.
